SETD9: pathway-derived functional interactions
Reactome functional interaction network. Organism: Homo sapiens.

- SETD9 acts on [catalysis] TP53.